Bub1p/Bub3p complex
Organism: Saccharomyces cerevisiae S288C
Source: CYC2008 curated catalogue

Subunits:
- BUB1
- BUB3

Method: Affinity Capture-Western
References: PMID 10837255